RHEA:32579: (+)-beta-pinene synthase

Enzyme classification: EC 4.2.3.122, (+)-beta-pinene synthase
Equation: (2E)-geranyl diphosphate = (1R,5R)-beta-pinene + diphosphate
Left side:
- (2E)-geranyl diphosphate [geranyl diphosphate(3−)]: CHEBI:58057; formula C10H17O7P2, charge -3; SMILES CC(C)=CCC/C(C)=C/COP(=O)([O-])OP(=O)([O-])[O-]
Right side:
- (1R,5R)-beta-pinene [(+)-β-pinene]: CHEBI:50026; formula C10H16, charge 0; SMILES C=C1CC[C@@H]2C[C@H]1C2(C)C
- diphosphate [diphosphate(3−)]: CHEBI:33019; formula HO7P2, charge -3; SMILES O=P([O-])([O-])OP(=O)([O-])O
Reaction SMILES (left to right): CC(C)=CCC/C(C)=C/COP(=O)([O-])OP(=O)([O-])[O-]>>C=C1CC[C@@H]2C[C@H]1C2(C)C.O=P([O-])([O-])OP(=O)([O-])O
Status: approved, chemically balanced.
Gene Ontology function: GO:0050550 pinene synthase activity
Cross-references: MetaCyc RXN-8564; KEGG R09975
Specific form of: (2E)-geranyl diphosphate = beta-pinene + diphosphate (RHEA:25666)

Enzymes curated in Swiss-Prot (2 proteins, 1 organisms):
- Cannabis sativa (Hemp) (Marijuana): TPS1, (-)-limonene synthase TPS1, chloroplastic (A7IZZ1; physiological direction left-to-right; experimental; PMID:31138625); TPS2, (+)-alpha-pinene synthase TPS2, chloroplastic (A7IZZ2; physiological direction left-to-right; experimental)

Literature: PMID:8109979, PMID:8109978
